EC 1.3.1.2: dihydropyrimidine dehydrogenase (NADP+) (BRENDA) (part 2 of 2)
Reaction: 5,6-dihydrouracil + NADP+ = Uracil + NADPH + H+

kcat:
- 0.00024 s-1 for thymine (mutant C671S, anaerobic conditions, pH 7.0, 20°C); Sus scrofa [Beaupre 2020]
- 0.015 s-1 for NADPH (mutant C671S, anaerobic conditions, pH 7.0, 20°C); Sus scrofa [Beaupre 2020]
- 0.015 s-1 for Uracil (mutant C671S, anaerobic conditions, pH 7.0, 20°C); Sus scrofa [Beaupre 2020]
- 0.068 s-1 for Uracil (pH 7.5, 30°C, recombinant mutant H673N); Sus scrofa [Lohkamp 2010]
- 0.117 s-1 for Uracil (pH 7.5, 30°C, recombinant mutant H673Q); Sus scrofa [Lohkamp 2010]
- 0.177 s-1 for Uracil (pH 7.5, 30°C, recombinant mutant S670A); Sus scrofa [Lohkamp 2010]
- 0.242 s-1 for Uracil (pH 7.5, 30°C, recombinant wild-type enzyme); Sus scrofa [Lohkamp 2010]
- 0.256 s-1 for Uracil (pH 7.5, 30°C, recombinant mutant C126A); Sus scrofa [Lohkamp 2010]
- 0.3 s-1 for Uracil (mutant C671S, aerobic conditions, pH 7.0, 20°C); Sus scrofa [Beaupre 2020]
- 0.39 s-1 for thymine (wild-type, anaerobic conditions, pH 7.0, 20°C); Sus scrofa [Beaupre 2020]
- 0.4 s-1 for 5,6-dihydrouracil; Bos taurus [Porter 1993]
- 0.42 s-1 for thymine (wild-type, aerobic conditions, pH 7.0, 20°C); Sus scrofa [Beaupre 2020]
- 0.65 s-1 for NADPH (wild-type, aerobic conditions, pH 7.0, 20°C); Sus scrofa [Beaupre 2020]
- 0.73 s-1 for Uracil (wild-type, aerobic conditions, pH 7.0, 20°C); Sus scrofa [Beaupre 2020]
- 0.78 s-1 for Uracil (wild-type, anaerobic conditions, pH 7.0, 20°C); Sus scrofa [Beaupre 2020]
- 0.85 s-1 for NADPH (wild-type, anaerobic conditions, pH 7.0, 20°C); Sus scrofa [Beaupre 2020]
- 1.6 s-1 for Uracil; Bos taurus [Porter 1993]

kcat/KM:
- 10000 mM-1 s-1 for Uracil (pH 7.5, 30°C, recombinant mutant H673N); Sus scrofa [Lohkamp 2010]
- 110 mM-1 s-1 for Uracil (wild-type, aerobic conditions, pH 7.0, 20°C); Sus scrofa [Beaupre 2020]
- 120 mM-1 s-1 for NADPH (wild-type, aerobic conditions, pH 7.0, 20°C); Sus scrofa [Beaupre 2020]
- 19000 mM-1 s-1 for NADPH (pH 7.5, 30°C, recombinant mutant H673Q); Sus scrofa [Lohkamp 2010]
- 2 mM-1 s-1 for NADPH (mutant C671S, anaerobic conditions, pH 7.0, 20°C); Sus scrofa [Beaupre 2020]
- 20 mM-1 s-1 for Uracil (mutant C671S, aerobic conditions, pH 7.0, 20°C); Sus scrofa [Beaupre 2020]
- 208000 mM-1 s-1 for Uracil (pH 7.5, 30°C, recombinant wild-type enzyme); Sus scrofa [Lohkamp 2010]
- 238000 mM-1 s-1 for Uracil (pH 7.5, 30°C, recombinant mutant C126A); Sus scrofa [Lohkamp 2010]
- 28000 mM-1 s-1 for Uracil (pH 7.5, 30°C, recombinant mutant H673Q); Sus scrofa [Lohkamp 2010]
- 3 mM-1 s-1 for Uracil (mutant C671S, anaerobic conditions, pH 7.0, 20°C); Sus scrofa [Beaupre 2020]
- 360 mM-1 s-1 for NADPH (wild-type, anaerobic conditions, pH 7.0, 20°C); Sus scrofa [Beaupre 2020]
- 42000 mM-1 s-1 for NADPH (pH 7.5, 30°C, recombinant mutant C126A); Sus scrofa [Lohkamp 2010]
- 42000 mM-1 s-1 for NADPH (pH 7.5, 30°C, recombinant wild-type enzyme); Sus scrofa [Lohkamp 2010]
- 500 mM-1 s-1 for thymine (wild-type, anaerobic conditions, pH 7.0, 20°C); Sus scrofa [Beaupre 2020]
- 5000 mM-1 s-1 for Uracil (pH 7.5, 30°C, recombinant mutant S670A); Sus scrofa [Lohkamp 2010]
- 90 mM-1 s-1 for thymine (wild-type, aerobic conditions, pH 7.0, 20°C); Sus scrofa [Beaupre 2020]
- 900 mM-1 s-1 for Uracil (wild-type, anaerobic conditions, pH 7.0, 20°C); Sus scrofa [Beaupre 2020]
- 9000 mM-1 s-1 for NADPH (pH 7.5, 30°C, recombinant mutant H673N); Sus scrofa [Lohkamp 2010]
- 9000 mM-1 s-1 for NADPH (pH 7.5, 30°C, recombinant mutant S670A); Sus scrofa [Lohkamp 2010]

Specific activity:
- HPLC method for determination of low activities of dihydropyrimidine dehydrogenase; Rattus norvegicus [Klein 1990]
- 0.00018 µmol/min/mg (at 30°C); Pseudomonas putida [West 2001]
- 0.00173 µmol/min/mg (crude enzyme, at pH 7.4 and 25°C); Ovis aries [Camadan 2016]
- 0.0043 µmol/min/mg (mutant C671A); Sus scrofa [Rosenbaum 1998]
- 0.118 µmol/min/mg (cell line CAL 27); Homo sapiens [Milano 1994]
- 0.122 µmol/min/mg (cell line CAL 7); Homo sapiens [Milano 1994]
- 0.184 µmol/min/mg (cell line CAL 33); Homo sapiens [Milano 1994]
- 0.265 µmol/min/mg (cell line PANC 3); Homo sapiens [Milano 1994]
- 0.318 µmol/min/mg (cell line CAL 51); Homo sapiens [Milano 1994]
- 0.35 µmol/min/mg; Sus scrofa [Podschun 1989]
- 0.38 µmol/min/mg (purified enzyme); Bos taurus [Porter 1991]
- 0.417-0.5 µmol/min/mg (purified enzyme); Sus scrofa [Podschun 1993]
- 0.43 µmol/min/mg; Sus scrofa [Rosenbaum 1998]
- 0.705 µmol/min/mg (after 407.5fold purification, at pH 7.4 and 25°C); Ovis aries [Camadan 2016]
- 14 µmol/min/mg (recombinant from Escherichia coli); Sus scrofa [Rosenbaum 1997]
- 182.1 µmol/min/mg (purified enzyme); Cupriavidus necator [Schmitt 1996]
- 2.2 µmol/min/mg (substrate hydrothymine); Bos taurus [Grisolia 1957]
- 20.9 µmol/min/mg (substrate 5-iodouracil); Rattus norvegicus [Shiotani 1981]
- 21 µmol/min/mg (purified enzyme); Sus scrofa [Podschun 1989]
- 21.5 µmol/min/mg (substrate 5-diazouracil); Rattus norvegicus [Shiotani 1981]
- 27.9 µmol/min/mg (substrate thymine); Rattus norvegicus [Shiotani 1981]
- 34.9 µmol/min/mg (substrate uracil); Rattus norvegicus [Shiotani 1981]
- 4.7 µmol/min/mg (substrate nitouracil); Rattus norvegicus [Shiotani 1981]
- 46.9 µmol/min/mg (substrate 5-bromouracil); Rattus norvegicus [Shiotani 1981]
- 47.4 µmol/min/mg (substrate 5-fluorouracil); Rattus norvegicus [Shiotani 1981]

Function:
- the N-terminal half of DPD is a member of a family of FAD-containing NADPH oxidoreductases, which transfer electrons to an acceptor protein or domain through [4Fe-4S] clusters of low to very low potential; Sus scrofa [Lohkamp 2010]
- metabolism (efficacy of the chemotherapeutic drug 5'-fluorouracil is reduced by catabolism to 2'-fluoro-beta-alanine, a three-step reaction in which dihydropyrimidine dehydrogenase catalyzes the ratelimiting step); Homo sapiens [Serve 2010]
- metabolism (in mammals, the pyrimidines uracil and thymine are metabolised by a three-step reductive degradation pathway. Dihydropyrimidine dehydrogenase catalyses its first and rate-limiting step, reducing uracil and thymine to the corresponding 5,6-dihydropyrimidines in an NADPH-dependent reaction); Sus scrofa [Lohkamp 2010]
- metabolism (the rate of turnover is not controlled by the protonation state of the general acid, cysteine 671. The initial phase results in the accumulation of charge transfer absorption added to the binding difference spectrum for NADPH. The second phase results in reduction of one of the two flavins. The presumed activated form of the enzyme has the FMN cofactor reduced. Charge transfer arises from the proximity of the NADPH and FAD bases and the ensuing flavin is a result of rapid transfer of electrons to the FMN without accumulation of reduced forms of the FAD or Fe4-S4 centers. The slow rate of turnover of DPD is governed by the movement of a mobile structural feature that carries the C671 residue); Sus scrofa [Beaupre 2021]
- metabolism (the reductive activation of DPD results in the reduction of one flavin per dimer consistent with alternating site behavior. During pyrimidine reduction, electron transfer across the flavins and Fe4S4 centers is rapid relative to the other process. The net rate of transmission of electrons from NADPH to the pyrimidine (kcat) must be determined exclusively by the rate of proton transfer from general acid cysteine 671); Sus scrofa [Beaupre 2020]

Localisation:
- cytoplasm; Rattus norvegicus, Sus scrofa, Mus musculus, Homo sapiens, Bos taurus [Hallock 1976, Fritzson 1960, Klein 1990, Podschun 1989, Naguib 1989, Lu 1993, Dobritzsch 2002, Podschun 1993]
- cytoplasm (exclusively); Rattus norvegicus [Van Kuilenburg 1997]
- cytosol; Homo sapiens, Rattus norvegicus, Sus scrofa, Bos taurus, Cupriavidus necator [Schnackerz 2004, Di Paolo 2005]
- endoplasmic reticulum; Rattus norvegicus [Hallock 1976]

Source tissue:
- expression in all tissues tested; Vuralia turcica [Tekdal 2017]
- blood; Homo sapiens [Tuchman 1989, Balzarini 2002, Van Kuilenburg 2002, Di Paolo 2005, Liu 2014]
- brain; Homo sapiens [Danielyan 2013]
- CAL-27 cell; Homo sapiens [Haaz 1996, Milano 1994]
- CAL-33 cell; Homo sapiens [Haaz 1996, Milano 1994]
- CAL-51 cell; Homo sapiens [Haaz 1996, Milano 1994]
- carcinoma cell (cancer cell line CAL 7); Homo sapiens [Milano 1994]
- carcinoma cell (cancer cell line ORL 1); Homo sapiens [Haaz 1996]
- carpel (high expression level in the mid-developmental stage of the pistil); Vuralia turcica [Tekdal 2017]
- E-90 cell; Homo sapiens [Danielyan 2013]
- HCT-116 cell (colorectal cancer cells); Homo sapiens [Serve 2010]
- leaf; Vuralia turcica [Tekdal 2017]
- liver; Rattus norvegicus, Bos taurus, Sus scrofa, Mus musculus, Homo sapiens, Ovis aries [Traut 1984, Hallock 1976, Fritzson 1960, Grisolia 1957, Shiotani 1981, Podschun 1989, Podschun 1990, Podschun 1992, Porter 1991, Goudgaon 1993, Naguib 1989, Lu 1993, Van Kuilenburg 1997, Hagen 2000, Dobritzsch 2002, Porter 1993, Podschun 1993, Schnackerz 2004, Mattison 2002, Lohkamp 2010, Camadan 2016]
- lung; Homo sapiens [Tsuchida 2009]
- mononuclear cell; Homo sapiens [Tuchman 1989]
- mononuclear cell (peripheral mononuclear cell); Homo sapiens [Ogura 2005]
- PANC-3 cell; Homo sapiens [Haaz 1996, Milano 1994]

Variants:
- PCR and sequence analysis of point mutations occurring in patients, modified cofactor binding and electron transport with exchanges: S201R, P86L, S492L, D949V, H978R, reduced activity in mutants; Homo sapiens [Van Kuilenburg 2002]
- natural mutant IVS11+1G to T leads to a cryptic splice site within exon 11 that results in loss of amino acid residues 400-446 in enzyme primary sequence; Homo sapiens [Van Kuilenburg 2005]
- A551T (natural mutation identified in a human with complete loss of enzymic activity. Crystallization data of Sus scrofa recombinant mutant, mutation might prevent binding of the prosthetic group FMN and affect folding of the enzyme protein); Sus scrofa [Van Kuilenburg 2005]
- A551T (natural mutation identified in a patient with complete loss of enzymic activity); Homo sapiens [Van Kuilenburg 2005]
- C126A (site-directed mutagenesis, a potential [4Fe-4S]-cluster binding residue, the mutant shows slightly increased activity compared to the wild-type enzyme); Sus scrofa [Lohkamp 2010]
- C671A (1% activity compared to that of the wild-type enzyme); Sus scrofa [Rosenbaum 1998]
- C671A (mutation eliminates the proton-coupled electron transfer required to reduce pyrimidine substrates); Sus scrofa [Beaupre 2021]
- C671S (mutation of the pyrimidine site candidate general acid, slows the turnover of the enzyme by approximately 60fold for uracil and 1600fold for thymine); Sus scrofa [Beaupre 2020]
- C671S (variant exhibits both delineation of reductive activation into two phases at low pH values and exceptionally slow turnover with thymine); Sus scrofa [Beaupre 2021]
- E244V (natural mutation identified in a human with complete loss of enzymic activity. Crystallization data of Sus scrofa recombinant mutant, mutation interferes with the electron flow between NADPH and the pyrimidine binding site of the enzyme); Sus scrofa [Van Kuilenburg 2005]
- E244V (natural mutation identified in a patient with complete loss of enzymic activity); Homo sapiens [Van Kuilenburg 2005]
- G366A (natural mutation, marked decrease in enzyme affinity to NADPH, reduction of Vmax for 5-fluorouracil degrading activity); Homo sapiens [Ogura 2005]
- H673N (site-directed mutagenesis, active site loop residue, the mutant shows reduced activity compared to the wild-type enzyme); Sus scrofa [Lohkamp 2010]
- H673Q (site-directed mutagenesis, active site loop residue, the mutant shows reduced activity compared to the wild-type enzyme); Sus scrofa [Lohkamp 2010]
- Q156E (site-directed mutagenesis, [4Fe-4S]-cluster binding residue, inactive mutant); Sus scrofa [Lohkamp 2010]
- R235A (site-directed mutagenesis, FAD binding residue, inactive mutant); Sus scrofa [Lohkamp 2010]
- R235K (site-directed mutagenesis, FAD binding residue, inactive mutant); Sus scrofa [Lohkamp 2010]
- R235Q (the mutation is expected to weaken the binding of the FAD ring system and to change the electronic environment and hence, the redox potential of the cofactor); Homo sapiens [van Kuilenburg 2008]
- S670A (site-directed mutagenesis, active site loop residue, the mutant shows reduced activity compared to the wild-type enzyme); Sus scrofa [Lohkamp 2010]
- T768K (natural mutation identified in healthy Japanese volunteer, rapid loss of enzyme activity); Homo sapiens [Ogura 2005]

Subunits:
- dimer; Sus scrofa [Hagen 2000, Schnackerz 2004]
- dimer (2 * 102000, SDS-PAGE); Sus scrofa [Lu 1993]
- dimer (2 * 105000, SDS-PAGE); Homo sapiens, Rattus norvegicus [Lu 1993]
- dimer (2 * 107000, SDS-PAGE); Sus scrofa [Podschun 1989, Rosenbaum 1997]
- dimer (2 * 108000, SDS-PAGE); Bos taurus [Lu 1993]
- dimer (2 * 110000, SDS-PAGE); Rattus norvegicus [Shiotani 1981]
- dimer (2 * 111000, SDS-PAGE); Sus scrofa [Rosenbaum 1998]
- tetramer (4 * 52000, SDS-PAGE); Cupriavidus necator [Schmitt 1996]

Molecular weight:
- 102000 Da (2 * 102000, SDS-PAGE); Sus scrofa [Lu 1993]
- 105000 Da (2 * 105000, SDS-PAGE); Homo sapiens, Rattus norvegicus [Lu 1993]
- 107000 Da (2 * 107000, SDS-PAGE); Sus scrofa [Podschun 1989, Rosenbaum 1997]
- 108000 Da (2 * 108000, SDS-PAGE); Bos taurus [Lu 1993]
- 110000 Da (2 * 110000, SDS-PAGE); Rattus norvegicus [Shiotani 1981]
- 111000 Da (2 * 111000, SDS-PAGE); Sus scrofa [Rosenbaum 1998]
- 111000 Da (gel filtration); Ovis aries [Camadan 2016]
- 150000 Da (gel filtration); Homo sapiens [Liu 2014]
- 204000 Da (HPLC gel filtration); Sus scrofa [Lu 1993]
- 206000 Da (gel filtration); Sus scrofa [Podschun 1989]
- 207000-210000 Da (gel fitration or gradient native PAGE); Cupriavidus necator [Schmitt 1996]
- 210000 Da (gel filtration); Homo sapiens, Rattus norvegicus [Lu 1993]
- 214000 Da (recombinant from E. coli, native PAGE); Sus scrofa [Rosenbaum 1997]
- 216000 Da (gel filtration); Bos taurus [Lu 1993]
- 218000 Da (gel filtration); Rattus norvegicus [Traut 1984]
- 220000 Da; Sus scrofa [Schnackerz 2004]
- 220000 Da (gel filtration, sedimentation equilibrium); Rattus norvegicus [Shiotani 1981]
- 52000 Da (4 * 52000, SDS-PAGE); Cupriavidus necator [Schmitt 1996]

pH optimum:
- investigation of pH-dependency of the reaction and inhibition by 2,6-dihydrouracil and ATP-ribose, kinetics; Sus scrofa [Podschun 1993]
- pH dependence and kinetics of recombinant wild-type and mutant enzymes, overview; Sus scrofa [Lohkamp 2010]
- 7-7.6 (uracil reduction); Rattus norvegicus [Fritzson 1960]
- 7.4; Rattus norvegicus, Bos taurus [Hallock 1976, Grisolia 1957, Shiotani 1981]
- 7.5 (assay at); Sus scrofa [Lohkamp 2010]
- 8; Ovis aries [Camadan 2016]

pH range:
- 5.8-8.5; Sus scrofa [Podschun 1993]
- 6.7-7.9 (about 80% of activity maximum at pH 6.7 and 7.9, uracil reduction); Rattus norvegicus [Fritzson 1960]

Temperature optimum:
- 30 °C (assay at); Cupriavidus necator, Sus scrofa [Schmitt 1996, Lohkamp 2010]
- 37 °C (assay at); Homo sapiens, Rattus norvegicus, Sus scrofa, Bos taurus, Mus musculus [Milano 1994, Shiotani 1981, Podschun 1989, Podschun 1990, Porter 1991, Goudgaon 1993, Naguib 1989]
- 50 °C; Ovis aries [Camadan 2016]

pH stability:
- 6 (the enzyme remains stable after 12 h at pH 6.0); Ovis aries [Camadan 2016]

Thermal stability:
- 45 °C (t1/2: 2 min without 2-mercaptoethanol, 2.5 min with 5 mM 2-mercaptoethanol); Rattus norvegicus [Shiotani 1981]

Stability:
- 2-mercaptoethanol stabilizes during dialysis and heating; Rattus norvegicus [Shiotani 1981]
- 24 h dialysis against 35 mM potassium phosphate buffer, pH 7.4, with addition of 5 mM 2-mercaptoethanol or dithiothreitol, stable; Rattus norvegicus [Shiotani 1981]
- dithiothreitol stabilizes against inactivation via 5-alkylyluracils; Mus musculus, Homo sapiens, Rattus norvegicus, Bos taurus [Porter 1992, Porter 1991]
- irreversible denaturation of enzyme in dilute solutions below 1 mg/ml; Rattus norvegicus [Shiotani 1981]
- maximum enzyme activity is obtained in 0.28 M phosphate buffer (pH 8.0); Ovis aries [Camadan 2016]

Storage:
- -15°C, 20% loss of activity after 1 month; Rattus norvegicus [Fritzson 1960]
- -20°C, 2 mg/ml protein, 10% loss of activity after 2 weeks; Rattus norvegicus [Fritzson 1960]
- -20°C, protein concentration 0.5-1 mg/ml, 1 mM dithiothreitol, stable for several months; Sus scrofa [Podschun 1989]
- -80°C, 35 mM potassium phosphate, pH 7.4, 1 mM dithioerythritol, more than 2 months without loss of activity, without dithioerythritol 50% loss of activity; Cupriavidus necator [Schmitt 1996]

Crystal structure:
- cocrystallization with 5-iodouracil 1 mM and NADPH 5 mM, ternary complex in 100 mM HEPES, pH 7.5, 22% polyethylene glycol 6000, uracil-4-acetic acid 1 mM, structure determination at different pH-values; Sus scrofa [Dobritzsch 2002]
- crystals diffract to 1.9 A; Sus scrofa [Schnackerz 2004]
- mutant C671S, to 1.69 A resolution. The thymine substrate is positioned over the FMNH2 cofactor with the 6-methyne carbon 3.3 A from flavin N5; Sus scrofa [Beaupre 2021]
- mutants E244V and A551T; Sus scrofa [Van Kuilenburg 2005]

Cloning:
- cloning of cDNA; Mus musculus [Mattison 2002]
- expression in Escherichia coli; Sus scrofa [Rosenbaum 1997, Dobritzsch 2002, Schnackerz 2004, Forouzesh 2021]
- expression of wild-type and mutant enzymes in Escherichia coli strain Tuner(DE3); Sus scrofa [Lohkamp 2010]
- overproduction of wild-type and mutant enzyme in Escherichia coli; Sus scrofa [Rosenbaum 1998]

Purification:
- ammonium sulfate precipitation, DEAE-cellulose column chromatography, and 2',5'-ADP Sepharose-4B column chromatography; Ovis aries [Camadan 2016]
- partial; Rattus norvegicus, Bos taurus [Hallock 1976, Fritzson 1960, Grisolia 1957]
- recombinant protein; Sus scrofa [Rosenbaum 1997, Dobritzsch 2002]
- recombinant wild-type and mutant enzymes from Escherichia coli by affinity chromatography and gel filtration; Sus scrofa [Lohkamp 2010]
- wild-type and mutant enzyme; Sus scrofa [Rosenbaum 1998]

Application:
- analysis (study on DPD enzyme expression using RT-PCR, immunohistochemistry, enzymatic activity and ELISA. Highest correlation is observed between protein expression measured by ELISA and enzyme activity, correlation of gene expression and ELISA is also significant); Homo sapiens [Tsuchida 2009]
- drug development (the enzyme is an adjunct target in cancer therapy since it rapidly breaks down the anti-cancer drug 5-fluorouracil and related compounds); Sus scrofa [Lohkamp 2010]
- medicine (development of a HPLC method, sufficient, accurate, fast and sensitive to be applied to the analysis of 5-fluorouracil and 5-fluoro-5,6-dihydrouracil in plasma and cytoplasmic samples, allowing accurate pharmacokinetic analyses and measurements of dihydropyrimidine dehydrogenase in patients who are candidates for fluoropyrimidine-based chemotherapy without the need of a labeled substrate for enzyme studies); Homo sapiens [Di Paolo 2005]
- medicine (identification of mutants G366A and T768K in healthy Japanese volunteers. G366A results in marked decrease in enzyme affinity to NADPH, reduction of Vmax for 5-fluorouracil degrading activity, T768K leads to rapid loss of enzyme activity); Homo sapiens [Ogura 2005]
- medicine (identification of mutations E244V and A551T and splice site mutation IVS11+1G to T in patients with complete loss of enzymic activity); Sus scrofa, Homo sapiens [Van Kuilenburg 2005]
- medicine (rate limiting enzyme for detoxification of exogenous fluoropyrimidines, antitumor drug design); Homo sapiens, Sus scrofa [Tuchman 1989, Podschun 1992]
- medicine (rate limiting enzyme in catabolic degradation of pyrimidine derivatives, selective inhibition is strategy for design of antitumor, antimicrobial and potentially antiparasitic agents); Sus scrofa [Podschun 1989]
- medicine (target for inhibitor design to enhance the cytotoxical effect of 5-fluorouracil in tumor cells by inhibiting the DPD activity with 5-fluorouracil as substrate); Homo sapiens, Sus scrofa [Haaz 1996, Milano 1994, Podschun 1993]
- medicine (uracil breath test breath 13CO2 pharmacokinetics parallel plasma [2-13C]uracil and [2-13C]dihydrouracil pharmacokinetics and are an accurate measure of interindividual variation in enzyme activity. Data support the use of uracil breath test to identify enzyme deficiency before 5-fluorouracil-based therapy); Homo sapiens [Mattison 2006]

Names used:
- dihydropyrimidine dehydrogenase; Pseudomonas putida, Homo sapiens, Sus scrofa [West 2001, van Kuilenburg 2008, Lohkamp 2010, Serve 2010]
- DPD; Homo sapiens, Rattus norvegicus, Sus scrofa, Bos taurus, Cupriavidus necator, Mus musculus, Ovis aries [Schnackerz 2004, Mattison 2002, van Kuilenburg 2008, Lohkamp 2010, Serve 2010, Danielyan 2013, Liu 2014, Camadan 2016, Beaupre 2020]
- DPYD; Homo sapiens [Liu 2014]

References:
[Traut 1984] Traut, T.W.; Loechel, S. Pyrimidine catabolism: individual characterization of the three sequential enzymes with a new assay (1984), Biochemistry, 23, 2533-2539.
[Hallock 1976] Hallock, R.O.; Yamada, E.W. Pyrimidine reducing enzymes of rat liver (1976), Can. J. Biochem., 54, 178-184.
[Haaz 1996] Haaz, M.C.; Fischel, J.L.; Formento, P.; Renee, N.; Etienne, M.C.; Milano, G. Impact of different fluorouracil biochemical modulators on cellular dihydropyrimidine dehydrogenase (1996), Cancer Chemother. Pharmacol., 38, 52-58.
[Milano 1994] Milano, G.; Fischel, J.L.; Etienne, M.C.; Renee, N.; Formento, P.; Thyss, A.; Gaspard, M.H.; Thill, L.; Cupissol, D. Inhibition of dihydropyrimidine dehydrogenase by alpha-interferon: Experimental data on human tumor cell lines (1994), Cancer Chemother. Pharmacol., 34, 147-152.
[Fritzson 1960] Fritzson, P. Properties and assay of dihydrouracil dehydrogenase of rat liver (1960), J. Biol. Chem., 235, 719-725.
[Grisolia 1957] Grisolia, S.; Cardoso, S.S. The purification and properties of hydropyrimidine dehydrogenase (1957), Biochim. Biophys. Acta, 25, 430-431.
[Shiotani 1981] Shiotani, T.; Weber, G. Purification and properties of dihydrothymine dehydrogenase from rat liver (1981), J. Biol. Chem., 256, 219-224.
[Tuchman 1989] Tuchman, M.; Roemeling, R.V.; Hrushesky, W.A.M.; Sothern, R.B.; O'Dea, R.F. Dihydropyrimidine dehydrogenase activity in human blood mononuclear cells (1989), Enzyme, 42, 15-24.
[Klein 1990] Klein, C.M.; Haas, H.J. New high-performance liquid chromatographic method for the determination of low activities of dihydropyrimidine dehydrogenase (1990), J. Chromatogr., 529, 431-436.
[Porter 1992] Porter, D.J.T.; Chestnut, W.G.; Merrill, B.M.; Spector, T. Mechanism-based inactivation of dihydropyrimidine dehydrogenase by 5-ethynyluracil (1992), J. Biol. Chem., 267, 5236-5242.
[Podschun 1989] Podschun, B.; Wahler, G.; Schnackerz, K.D. Purification and characterization of dihydropyrimidine dehydrogenase from pig liver (1989), Eur. J. Biochem., 185, 219-224.
[Podschun 1990] Podschun, B.; Cook, P.F.; Schnackerz, K.D. Kinetic mechanism of dihydropyrimidine dehydrogenase from pig liver (1990), J. Biol. Chem., 265, 12966-12972.
[Podschun 1992] Podschun, B. Stereochemistry of NADPH oxidation by dihydropyrimidine dehydrogenase from pig liver (1992), Biochem. Biophys. Res. Commun., 182, 609-616.
[Porter 1991] Porter, D.J.T.; Chestnut, W.G.; Taylor, L.C.E.; Merrill, B.M.; Spector, T. Inactivation of dihydropyrimidine dehydrogenase by 5-iodouracil (1991), J. Biol. Chem., 266, 19988-19994.
[Balzarini 2002] Balzarini, J.; Sienaert, R.; Liekens, S.; Van Kuilenburg, A.; Carangio, A.; Esnouf, R.; De Clercq, E.; McGuigan, C. Lack of susceptibility of bicyclic nucleoside analogs, highly potent inhibitors of varicella-zoster virus, to the catabolic action of thymidine phosphorylase and dihydropyrimidine dehydrogenase (2002), Mol. Pharmacol., 61, 1140-1145.
[Schmitt 1996] Schmitt, U.; Jahnke, K.; Rosenbaum, K.; Cook, P.F.; Schnackerz, K.D. Purification and characterization of dihydropyrimidine dehydrogenase from Alcaligenes eutrophus (1996), Arch. Biochem. Biophys., 332, 175-182.
[Goudgaon 1993] Goudgaon, N.M.; Naguib, F.N.M.; el Kouni, M.H.; Schinazi, R.F. Phenylselenenyl- and phenylthio-substituted pyrimidines as inhibitors of dihydrouracil dehydrogenase and uridine phosphorylase (1993), J. Med. Chem., 36, 4250-4254.
[Naguib 1989] Naguib, F.N.M.; El Kouni, M.H.; Cha, S. Structure-activity relationship of ligands of dihydrouracil dehydrogenase from mouse liver (1989), Biochem. Pharmacol., 38, 1471-1480.
[Rosenbaum 1998] Rosenbaum, K.; Jahnke, K.; Curti, B.; Hagen, W.R.; Schnackerz, K.D.; Vanoni, M.A. Porcine Recombinant Dihydropyrimidine Dehydrogenase: Comparison of the spectroscopic and catalytic properties of the wild-type and C671A mutant enzymes (1998), Biochemistry, 37, 17598-17609.
[Lu 1993] Lu, Z.H.; Zhang, R.; Diasio, R.B. Comparison of dihydropyrimidine dehydrogenase from human, rat, pig and cow liver. Biochemical and immunological properties (1993), Biochem. Pharmacol., 46, 945-952.
[Rosenbaum 1997] Rosenbaum, K.; Schaffrath, B.; Hagen, W.R.; Jahnke, K.; Gonzalez, F.J.; Cook, P.F.; Schnackerz, K.D. Purification, characterization, and kinetics of porcine recombinant dihydropyrimidine dehydrogenase (1997), Protein Expr. Purif., 10, 185-191.
[Van Kuilenburg 1997] Van Kuilenburg, A.B.P.; Van Lenthe, H.; Wanders, R.J.A.; Van Gennip, A.H. Subcellular localization of dihydropyrimidine dehydrogenase (1997), Biol. Chem., 378, 1047-1053.
[Hagen 2000] Hagen, W.R.; Vanoni, M.A.; Rosenbaum, K.; Schnackerz, K.D. On the iron-sulfur clusters in the complex redox enzyme dihydropyrimidine dehydrogenase (2000), Eur. J. Biochem., 267, 3640-3646.
[Dobritzsch 2002] Dobritzsch, D.; Ricagno, S.; Schneider, G.; Schnackerz, K.D.; Lindqvist, Y. Crystal structure of the productive ternary complex of dihydropyrimidine dehydrogenase with NADPH and 5-iodouracil. Implications for mechanism of inhibition and electron transfer (2002), J. Biol. Chem., 277, 13155-13166.
[Porter 1993] Porter, D.J.T.; Spector, T. Dihydropyrimidine dehydrogenase. Kinetic mechanism for reduction of uracil by NADPH (1993), J. Biol. Chem., 268, 19321-19327.
[Podschun 1993] Podschun, B.; Jahnke, K.; Schnackerz, K.D.; Cook, P.F. Acid base catalytic mechanism of the dihydropyrimidine dehydrogenase from pH studies (1993), J. Biol. Chem., 268, 3407-3413.
[Van Kuilenburg 2002] Van Kuilenburg, A.B.P.; Dobritzsch, D.; Meinsma, R.; Haasjes, J.; Waterham, H.R.; Nowaczyk, M.J.M.; Maropoulos, G.D.; Hein, G.; Kalhoff, H.; Kirk, J.M.; Baaske, H.; Aukett, A.; Duley, J.A.; Ward, K.P.; Lindqvist, Y.; Van Gennip, A.H. Novel disease-causing mutations in the dihydropyrimidine dehydrogenase gene interpreted by analysis of the three-dimensional protein structure (2002), Biochem. J., 364, 157-163.
[Schnackerz 2004] Schnackerz, K.D.; Dobritzsch, D.; Lindqvist, Y.; Cook, P.F. Dihydropyrimidine dehydrogenase: a flavoprotein with four iron-sulfur clusters (2004), Biochim. Biophys. Acta, 1701, 61-74.
[Mattison 2002] Mattison, L.K.; Johnson, M.R.; Diasio, R.B. A comparative analysis of translated dihydropyrimidine dehydrogenase cDNA; conservation of functional domains and relevance to genetic polymorphisms (2002), Pharmacogenetics, 12, 133-144.
[Di Paolo 2005] Di Paolo, A.; Danesi, R.; Ciofi, L.; Vannozzi, F.; Bocci, G.; Lastella, M.; Amatori, F.; Martelloni, B.M.; Ibrahim, T.; Amadori, D.; Falcone, A.; Del Tacca, M. Improved analysis of 5-Fluorouracil and 5,6-dihydro-5-Fluorouracil by HPLC with diode array detection for determination of cellular dihydropyrimidine dehydrogenase activity and pharmacokinetic profiling (2005), Ther. Drug Monit., 27, 362-368.
[Van Kuilenburg 2005] Van Kuilenburg, A.B.; Meinsma, R.; Beke, E.; Bobba, B.; Boffi, P.; Enns, G.M.; Witt, D.R.; Dobritzsch, D. Identification of three novel mutations in the dihydropyrimidine dehydrogenase gene associated with altered pre-mRNA splicing or protein function (2005), Biol. Chem., 386, 319-324.
[Ogura 2005] Ogura, K.; Ohnuma, T.; Minamide, Y.; Mizuno, A.; Nishiyama, T.; Nagashima, S.; Kanamaru, M.; Hiratsuka, A.; Watabe, T.; Uematsu, T. Dihydropyrimidine dehydrogenase activity in 150 healthy Japanese volunteers and identification of novel mutations (2005), Clin. Cancer Res., 11, 5104-5111.
[Mattison 2006] Mattison, L.; Fourie, J.; Hirao, Y.; Koga, T.; Desmond, R.A.; King, J.R.; Shimizu, T.; Diasio, R.B. The uracil breath test in the assessment of dihydropyrimidine dehydrogenase activity: pharmacokinetic relationship between expired 13CO2 and plasma [2-13C]dihydrouracil (2006), Clin. Cancer Res., 12, 549-555.
[West 2001] West, T.P. Pyrimidine base catabolism in Pseudomonas putida biotype B (2001), Antonie van Leeuwenhoek, 80, 163-167.
[van Kuilenburg 2008] van Kuilenburg, A.B.; Meijer, J.; Dobritzsch, D.; Lohkamp, B.; Ruitenbeek, W.; Roelofsen, J.; Abeling, N.G.; Duran, M.; Buzing, C. Identification of two novel mutations C79X and R235Q in the dihydropyrimidine dehydrogenase gene in a patient presenting with hematuria (2008), Nucleosides Nucleotides Nucleic Acids, 27, 809-815.
[Tsuchida 2009] Tsuchida, M.; Yamato, Y.; Hashimoto, T.; Shinohara, H.; Umezu, H.; Yoshiya, K.; Koike, T.; Hayashi, J. Expression of 5-fluorouracil-related enzymes in lung cancer: ELISA characterizes enzyme activity and messenger RNA expression (2009), Oncol. Rep., 21, 1037-1043.
[Lohkamp 2010] Lohkamp, B.; Voevodskaya, N.; Lindqvist, Y.; Dobritzsch, D. Insights into the mechanism of dihydropyrimidine dehydrogenase from site-directed mutagenesis targeting the active site loop and redox cofactor coordination (2010), Biochim. Biophys. Acta, 1804, 2198-2206.
[Serve 2010] Serve, K.M.; Darnell, J.L.; Takemoto, J.K.; Davies, N.M.; Black, M.E. Validation of an isocratic HPLC method to detect 2-fluoro-beta-alanine for the analysis of dihydropyrimidine dehydrogenase activity (2010), J. Chromatogr. B, 878, 1889-1892.
[Danielyan 2013] Danielyan, K.E. Dependence of cell survival on correlative activities of xanthine oxidase and dihydopyrimidine dehydrogenase in human brain-derived cell culture (2013), Cent. Nerv. Syst. Agents Med. Chem., 13, 108-113.
[Liu 2014] Liu, X.Q.; Zhuang, M.; Wang, Z.; Huber, R.M. Correlation between dihydropyrimidine dehydrogenase and efficacy and toxicity of fluoropyrimidine drugs (2014), Eur. Rev. Med. Pharmacol. Sci., 18, 2772-2776.
[Camadan 2016] Camadan, Y.; Oezdemir, H.; Gulcin, I. Purification and characterization of dihydropyrimidine dehydrogenase enzyme from sheep liver and determination of the effects of some anaesthetic and antidepressant drugs on the enzyme activity (2016), J. Enzyme Inhib. Med. Chem., 31, 1335-1341.
[Tekdal 2017] Tekdal, D.; Lucas, S.; Cetiner, S. First report about the identification and preliminary analysis of a partial sequence of dihydropyrimidine dehydrogenase (NADP+) in Thermopsis turcica during floral development using degenerate primers (2017), Acta Physiol. Plant., 39, 159 .
[Beaupre 2020] Beaupre, B.A.; Forouzesh, D.C.; Moran, G.R. Transient-state analysis of porcine dihydropyrimidine dehydrogenase reveals reductive activation by NADPH (2020), Biochemistry, 59, 2419-2431 .
[Forouzesh 2021] Forouzesh, D.C.; Beaupre, B.A.; Butrin, A.; Wawrzak, Z.; Liu, D.; Moran, G.R. The interaction of porcine dihydropyrimidine dehydrogenase with the chemotherapy sensitizer 5-ethynyluracil (2021), Biochemistry, 60, 1120-1132 .
[Beaupre 2021] Beaupre, B.A.; Forouzesh, D.C.; Butrin, A.; Liu, D.; Moran, G.R. Perturbing the movement of hydrogens to delineate and assign events in the reductive activation and turnover of porcine dihydropyrimidine dehydrogenase (2021), Biochemistry, 60, 1764-1775 .